heptaprenylglyceryl phosphate synthase
KEGG ortholog K07094
Symbol: pcrB
EC: 2.5.1.-

[Reactions catalysed]
* sn-Glycerol 1-phosphate + all-trans-Heptaprenyl diphosphate <=> Heptaprenylglyceryl phosphate + Diphosphate (R12699)

[Pathways]
* Glycerophospholipid metabolism (map00564)
* Biosynthesis of secondary metabolites (map01110)

[Genes in model organisms]
* Bacillus subtilis subsp. subtilis 168: pcrB

[Cross-references]
* COG: COG1646

[References]
* Petit MA et al. PcrA is an essential DNA helicase of Bacillus subtilis fulfilling functions both in repair and rolling-circle replication. Mol Microbiol 29:261-73 (1998) PMID:9701819
* Guldan H et al. Functional assignment of an enzyme that catalyzes the synthesis of an archaea-type ether lipid in bacteria. Angew Chem Int Ed Engl 50:8188-91 (2011) PMID:21761520
